# D-amino-acid:oxygen oxidoreductase (deaminating)
KEGG reaction R01340

Equation:
D-Amino acid + H2O + Oxygen <=> 2-Oxo acid + Ammonia + Hydrogen peroxide

Compounds:
H2O (C00001, H2O)
Oxygen (C00007, O2)
Ammonia (C00014, NH3)
Hydrogen peroxide (C00027, H2O2)
2-Oxo acid (C00161, C2HO3R)
D-Amino acid (C00405, C2H4NO2R)

Substrate-product pairs:
2-Oxo acid / D-Amino acid (RC00025)
Oxygen / Hydrogen peroxide (RC02755)

Enzymes:
D-amino-acid oxidase (EC 1.4.3.3)

Comment:
general reaction

Cross-references:
RHEA: 21819
